Retinol dehydrogenase 16 (gene RDH16, UniProt O75452, HMDBP03004, locus 12q13.3); also called Microsomal NAD+-dependent retinol dehydrogenase 4, RoDH-4, Sterol/retinol dehydrogenase

Organism: Homo sapiens
EC: 1.1.1.105, 1.1.1.209, 1.1.1.315, 1.1.1.53
Location: Endoplasmic reticulum membrane; Microsome membrane; Single-pass type IV membrane protein; Single-pass type IV membrane protein (Potential)
General function: Involved in oxidoreductase activity
Specific function: Oxidoreductase with a preference for NAD. Oxidizes all- trans-retinol and 13-cis-retinol to the corresponding aldehydes. Has higher activity towards CRBP-bound retinol than with free retinol. Oxidizes 3-alpha-hydroxysteroids. Oxidizes androstanediol and androsterone to dihydrotestosterone and androstanedione. Can also catalyze the reverse reaction
Domains: adh_short (PF00106)

Pathways:
Retinol Metabolism (SMP00074); Vitamin A Deficiency (SMP00336)

Associated metabolites:
NAD; Androsterone (PMID 12646198); Androstanediol; Farnesol

Gene Ontology:
Function: catalytic activity; oxidoreductase activity; binding
Process: metabolic process; oxidation reduction

References:
PMID 9677409, PMID 10329026, PMID 11967490, PMID 12534290